# B1AW62
Organism: Mus musculus

Receptors in cell-cell communication lists:
Slc16a2 (Monocarboxylate transporter 8): listed by OmniPath ligrecextra; PMID 12871948